Hoxb5os (MGI:MGI:1922645)
Organism: Mus musculus
Type: Gene Ontology causal activity model

Annotated activities:
- Hoxb5os has histone binding [PMID 18562676]
- Hoxb5os has protein binding; input Kmt2a [PMID 18562676]
Other statements:
- Hoxb5os (part of histone methyltransferase complex) [PMID 18562676]